One subsystem of iWFL_1372, a genome-scale metabolic model of Escherichia coli W: 5 reactions and 6 genes.

- O-Acetyl-L-serine + Thiosulfate => Acetate + S-Sulfo-L-cysteine in the cytosol. O-acetyl-L-serine sulfhydrylase (EC 2.5.1.47), encoded by fliI [ECW_m2116].
- 2-Hydroxyhepta-2-4-dienedioate <=> 2-Oxohept-3-ene-1,7-dioate in the cytosol. 2-hydroxyhepta-2,4-diene-1,7-dioate isomerase, encoded by gatZ [ECW_m2296].
- 2 Reduced glutathione + Hydrogen peroxide => Oxidized glutathione + 2 H2O in the cytosol. Glutathione peridoxase (EC 1.11.1.9), encoded by btuE [ECW_m1879].
- Agmatine [periplasm] + Putrescine [cytosol] <=> Agmatine [cytosol] + Putrescine [periplasm]. Agmatine/putrescine antiporter (periplasm), encoded by yfdV [ECW_m2605].
- 2 GTP => Cyclic diguanosine monophosphate + 2 Diphosphate in the cytosol. Diguanylate cyclase, encoded by ddlB [ECW_m0091] or ftsQ [ECW_m0092].

Genes: fliI, gatZ, btuE, yfdV, ddlB, ftsQ

Subsystem: Exchange